# Myoepithelial cells
Organism: Homo sapiens
Source: PanglaoDB, cell type

Members (26):
1. ACTA2, ACTG2, CA3, CD109, CDH3, CNN1, EGFR, FST, GRWD1, KRT14, KRT17, KRT5, LAMB3, LAMC2, MDFI, MME, MYH11, MYL9, MYLK, NGFR, PXN, SERPINB5, SFN, SMIM3, SPHK1, TP63